SdhR regulon
Rhodoferax ferrireducens DSM 15236, RegPrecise 3

Biological process: Tricarboxylic acid cycle
Regulator family: GntR/Others
Regulator locus tag: Rfer_1802
Regulog: SdhR - Comamonadaceae
Regulator type: Transcription factor
Size: 12 genes in 3 operons
Method: comparative genomics reconstruction; positions are relative to the first gene's start codon

Regulated operons:
Operon sdhR-sdhC-sdhD-sdhA-sdhB-COG2938-gltA
  Site: TCTTATGTCTTATATAAGATAAGATG at -23 (score 6.7)
  sdhR (Rfer_1802): Transcriptional regulator of TCA cycle, GntR family
  sdhC (Rfer_1801): Succinate dehydrogenase cytochrome b-556 subunit
  sdhD (Rfer_1800): Succinate dehydrogenase hydrophobic membrane anchor protein
  sdhA (Rfer_1799): Succinate dehydrogenase flavoprotein subunit (EC 1.3.99.1)
  sdhB (Rfer_1798): Succinate dehydrogenase iron-sulfur protein (EC 1.3.99.1)
  COG2938 (Rfer_1797): succinate dehydrogenase iron-sulfur subunit
  gltA (Rfer_1796): Citrate synthase (si) (EC 2.3.3.1)
Operon mdh-Rfer_1804-Aave_2209-acnB
  Site: CATCTTATCTTATATAAGACATAAGA at -138 (score 6.7)
  mdh (Rfer_1803): Malate dehydrogenase (EC 1.1.1.37)
  Rfer_1804: Citrate lyase beta chain (EC 4.1.3.6)
  Aave_2209 (Rfer_1805): hypothetical protein
  acnB (Rfer_1806): Aconitate hydratase (EC 4.2.1.3)
Operon aceA
  Sites: AAAAATGTCTTCTATAAGACATAAGA at -124 (score 6.7); TTTTTAGTCTTATACAAGACCTAAAA at -94 (score 5.3)
  aceA (Rfer_1335): Isocitrate lyase (EC 4.1.3.1)
